Pathway figure: Macrophage Activities in Proliferation, Lysosome, and Phagosome by the Nonspecific Immunostimulator, Mica
Paper: Modulation of Macrophage Activities in Proliferation, Lysosome, and Phagosome by the Nonspecific Immunostimulator, Mica. Myunghwan Jung, et al. PLoS One. 2015;10(2):e0117838. PMC4323240, F7
Automatic matches of the figure's words to Homo sapiens gene names (unchecked): SMAD4, MALL, PI3, PCNA, CDK2, MYT1, CA14

Caption: Activation of p53 enhances expression of Gadd45 and Cip1 (Cdkn1a). Up-regulation of Gadd45 and Cip1 inhibit CycD (Ccnd3). CycE (Ccne1 and 2) and CycB (Ccnd3) are also down-regulated by Cip1 and Gadd45, respectively. Reduced expression of CDK1 (Cdc2a) leads to down-regulation of Plk1, which has critical function during mitosis. In addition, down-regulation of Cdc6, ORC (Orc6l), Cdc45 (Cdc45l), MCM, and EfF2 result in reduction of DNA synthesis. Reduced expression of APC/C (Anapc5) and Cdc20 down-regulates expression of Espl (Espl1), thereby affecting on chromosome segregation. This pathway map was conducted using KEGG mapper.
